MNXR134059: beta-lactamase

Reaction: cefoperazone (MNXM736483) + H2O (WATER) = Substituted beta-amino acid (MNXM740674)
Not balanced or not checked.
Compounds:
- cefoperazone (MNXM736483; chebi:3493), C25H27N9O8S2, charge 0, SMILES CCN1CCN(C(=O)N[C@@H](C(=O)N[C@@H]2C(=O)N3C(C(=O)O)=C(CSC4=NN=NN4C)CS[C@H]23)C2=CC=C(O)C=C2)C(=O)C1=O
- H2O (WATER; mnx:WATER), H2O, charge 0, SMILES [H]O[H]
- Substituted beta-amino acid (MNXM740674; sabiorkM:6865)
EC numbers: 3.5.2.6 (beta-lactamase)

The same reaction in each source database:
- SABIO-RK 9853: H2O + Cefoperazone = Substituted beta-amino acid
